MEPE: pathway-derived functional interactions
Reactome functional interaction network. Organism: Homo sapiens.

MEPE acts on and is acted on by [activation, catalysis, same complex, shared input] FAM20C.
MEPE is acted on by [activation] FAM20A.